Glycolysis in Caenorhabditis briggsae

Class: Carbohydrate degradation

Sub-pathway: pyruvate from D-glyceraldehyde 3-phosphate
Step 1 of 5: Glyceraldehyde-3-phosphate dehydrogenase 3.1, gene CBG14136, UniProt P32810, EC 1.2.1.12
  D-glyceraldehyde 3-phosphate + phosphate + NAD(+) = (2R)-3-phospho-glyceroyl phosphate + NADH + H(+) [RHEA:10300]
  Location: Cytoplasm
Step 1 of 5: Glyceraldehyde-3-phosphate dehydrogenase 2, gene CBG14137, UniProt P32809, EC 1.2.1.12
  D-glyceraldehyde 3-phosphate + phosphate + NAD(+) = (2R)-3-phospho-glyceroyl phosphate + NADH + H(+) [RHEA:10300]
  Location: Cytoplasm
  Evidence for the pathway: curator inference
